MNXR169882: reaction in the MetaNetX namespace

Reaction: reduced [NADPH--hemoprotein reductase] (MNXM1090405) + prostaglandin E1 (MNXM730388) + O2 (MNXM735438) = oxidized [NADPH--hemoprotein reductase] (MNXM1090406) + 20-hydroxy prostaglandin E1 (MNXM481824) + H2O (WATER)
Not balanced or not checked.
Compounds:
- reduced [NADPH--hemoprotein reductase] (MNXM1090405; rheaG:11964)
- prostaglandin E1 (MNXM730388; chebi:57397), C20H33O5, charge -1, SMILES CCCCC[C@H](O)/C=C/[C@H]1[C@H](O)CC(=O)[C@@H]1CCCCCCC(=O)[O-]
- O2 (MNXM735438; chebi:15379), O2, charge 0, SMILES O=O
- oxidized [NADPH--hemoprotein reductase] (MNXM1090406; rheaG:11965)
- 20-hydroxy prostaglandin E1 (MNXM481824; chebi:136661), C20H33O6, charge -1, SMILES O=C([O-])CCCCCC[C@H]1C(=O)C[C@@H](O)[C@@H]1/C=C/[C@@H](O)CCCCCO
- H2O (WATER; mnx:WATER), H2O, charge 0, SMILES [H]O[H]

The same reaction in each source database:
- Rhea 52520: prostaglandin E1 + reduced [NADPH--hemoprotein reductase] + O2 = 20-hydroxy prostaglandin E1 + oxidized [NADPH--hemoprotein reductase] + H2O + H(+)
